Complex: Ccnd1-Cdk4 complex
Species: Mus musculus
Database: CORUM
Functions: cell cycle arrest
Purification: coimmunoprecipitation
Reference: PMID 8534916

Subunits (2):
- Ccnd1 (cyclin D1): G1/S-specific cyclin-D1
- Cdk4 (cyclin dependent kinase 4): Cyclin-dependent kinase 4
